microRNA: hsa-miR-4312
Species: Homo sapiens
Database: miRTarBase
Content: experimentally tested microRNA to target interactions; genes are those of the organism named

Weak evidence from HITS-CLIP, PMID 19536157 (6):
BKGD CRCP MAPT NUP85 SNX8 TRIOBP

Weak evidence from HITS-CLIP, PMID 23313552 (14):
- NUP155 (nucleoporin 155)
- CREM (cAMP responsive element modulator)
- LINC00598 (long independently transcribed non-coding RNA 598)
- BRI3BP (BRI3 binding protein)
- SMNDC1 (survival motor neuron domain containing 1)
- GPRIN3 (GPRIN family member 3)
- ZYG11A (zyg-11 family member A, cell cycle regulator)
- ZNF426 (zinc finger protein 426)
- NUDT3 (nudix hydrolase 3)
- LGSN (lengsin, lens protein with glutamine synthetase domain)
- H2BC11 (H2B clustered histone 11)
- B4GALT1 (beta-1,4-galactosyltransferase 1)
- SOX12 (SRY-box transcription factor 12)
- DNAJB4 (DnaJ heat shock protein family (Hsp40) member B4)

Weak evidence from HITS-CLIP, PMID 23824327 (17):
- CAND1 (cullin associated and neddylation dissociated 1)
- CARHSP1 (calcium regulated heat stable protein 1)
- HSPA4L (heat shock protein family A (Hsp70) member 4 like)
- ICA1L (islet cell autoantigen 1 like)
- NF2 (NF2, moesin-ezrin-radixin like (MERLIN) tumor suppressor)
- NOA1 (nitric oxide associated 1)
- OMA1 (OMA1 zinc metallopeptidase)
- RASSF4 (Ras association domain family member 4)
- RPS6 (ribosomal protein S6)
- SEC24D (SEC24 homolog D, COPII component)
- SENP8 (SUMO peptidase family member, NEDD8 specific)
- SGTB (small glutamine rich tetratricopeptide repeat co-chaperone beta)
- SNAP47 (synaptosome associated protein 47)
- SP1 (Sp1 transcription factor)
- VDAC2 (voltage dependent anion channel 2)
- VLDLR (very low density lipoprotein receptor)
- XPOT (exportin for tRNA)

Weak evidence from PAR-CLIP, PMID 20371350 (3):
- EXOSC2 (exosome component 2)
- WBP11 (WW domain binding protein 11)
- ZNF662 (zinc finger protein 662)

Weak evidence from PAR-CLIP, PMID 21572407 (1):
- MECP2 (methyl-CpG binding protein 2)

Weak evidence from PAR-CLIP, PMID 22012620 (2):
- P2RX7 (purinergic receptor P2X 7)
- EEIG2 (EEIG family member 2)

Weak evidence from PAR-CLIP, PMID 22100165 (2):
- PHKB (phosphorylase kinase regulatory subunit beta)
- C4orf50 (chromosome 4 open reading frame 50)

Weak evidence from PAR-CLIP, PMID 22291592 (3):
DENND1B, EPGN, SLC12A7

Weak evidence from PAR-CLIP, PMID 23446348 (4):
AGO3, ESR2, CYCS, KLHL15

Weak evidence from PAR-CLIP, PMID 23592263 (4):
- THSD4 (thrombospondin type 1 domain containing 4)
- ZNF281 (zinc finger protein 281)
- YOD1 (YOD1 deubiquitinase)
- ZFP1 (ZFP1 zinc finger protein)

Weak evidence from PAR-CLIP, PMID 23708386 (1):
- ADAMTS8 (ADAM metallopeptidase with thrombospondin type 1 motif 8)

Weak evidence from PAR-CLIP, PMID 24398324 (2):
GPR137C, PGAM5

Weak evidence from PAR-CLIP, PMID 26701625 (2):
- ATXN1L (ataxin 1 like)
- EIF4H (eukaryotic translation initiation factor 4H)

Weak evidence from PAR-CLIP, PMID 27292025 (2):
ERGIC1, STC2
